A drug

[Properties]
Formula: C2031H3121N585O601S31
Exact mass: 46313.2981
Mol weight: 46343.16
Type: Peptide
Sequence: SNELHQVPSN CDCLNGGTCV SNKYFSNIHW CNCPKKFGGQ HCEIDKSKTC YEGNGHFYRG KASTDTMGRP CLPWNSATVL QQTYHAHRSD ALQLGLGKHN YCRNPDNRRR PWCYVQVGLK PLVQECMVHD CADGKKPSSP PEELKFQCGQ KTLRPRFKII GGEFTTIENQ PWFAAIYRRH RGGSVTYVCG GSLISPCWVI SATHCFIDYP KKEDYIVYLG RSRLNSNTQG EMKFEVENLI LHKDYSADTL AHHNDIALLK IRSKEGRCAQ PSRTIQTICL PSMYNDPQFG TSCEITGFGK ENSTDYLYPE QLKMTVVKLI SHRECQQPHY YGSEVTTKML CAADPQWKTD SCQGDSGGPL VCSLQGRMTL TGIVSWGRGC ALKDKPGVYT RVSHFLPWIR SHTKEENGLA L (Disulfide bridge: 11-19, 13-31, 33-42, 50-131, 71-113, 102-126, 148-279, 189-205, 197-268, 293-362, 325-341, 352-380; Glycosylation site: 18, 302)

[Efficacy]
Fibrinolytic, Thrombolytic, Stroke treatment, Urokinase plasminogen activator (u-PA)

[Class]
Blood modifier agent
DG01950  Antithrombotic agent
DG01707  Fibrinolytic
DG01701  Urokinase-type plasminogen activator

This drug is Nasaruplase beta (USAN/INN).
KEGG drug D05123
Also called: Prolyse (TN)

[Classification]
Drug groups > Blood modifier agent > DG01950  Antithrombotic agent > DG01707  Fibrinolytic > DG01701  Urokinase-type plasminogen activator > DG01700  Nasaruplase

[Comment]
urokinase plasminogen activator (u-PA) [EC:3.4.21.73]
Treatment of acute ischemic stroke
Chemical structure group: DG01700

[Cross-references]
CAS: 136653-69-5
PubChem: 47206848
